Relations of Homo sapiens MPL in Comparative Toxicogenomics Database, through Pathway Commons
Pathway Commons computed the links between genes from records about chemicals. Many just mean that two genes share a chemical or a treatment in the cited papers.

MPL has its expression controlled by THPO.
MPL is affected by 5-aza-2'-deoxycytidine [PMID 22245671]; Aflatoxin B2 alpha [PMID 30157460]; Anagrelide [PMID 20586925]; Arsenic Trioxide [PMID 15761015]; CGP 52608 [PMID 28238834]; Lactic Acid [PMID 30851411]; anagrelide [PMID 20586925]; benzamide; benzene [PMID 15120971, 19162166]; benzo[a]pyrene [PMID 27901495]; bis(2-ethylhexyl) phthalate [PMID 31163220]; cadmium atom [PMID 24376830]; eltrombopag; hydroquinone [PMID 22245671]; midostaurin [PMID 19573588]; nickel atom [PMID 24768652, 25583101]; perfluorohexanesulfonic acid [PMID 25812627]; perfluorononanoic acid [PMID 25812627]; sodium arsenite [PMID 34032870]; trichostatin A [PMID 22245671]; urethane [PMID 28818685].
MPL is in a complex with RORA.